Glycolysis in Salmonella paratyphi A (strain AKU_12601)

Class: Carbohydrate degradation

Sub-pathway: D-glyceraldehyde 3-phosphate and glycerone phosphate from D-glucose
Step 2 of 4: Glucose-6-phosphate isomerase, gene pgi (SSPA3747), UniProt B5BJU4, EC 5.3.1.9
  alpha-D-glucose 6-phosphate = beta-D-fructose 6-phosphate [RHEA:11816]
  Location: Cytoplasm
  Function: Catalyzes the reversible isomerization of glucose-6-phosphate to fructose-6-phosphate.
  Evidence for the pathway: by sequence model
Step 3 of 4: ATP-dependent 6-phosphofructokinase, gene pfkA (SSPA3633), UniProt B5BJI2, EC 2.7.1.11
  beta-D-fructose 6-phosphate + ATP = beta-D-fructose 1,6-bisphosphate + ADP + H(+) [RHEA:16109]
  Cofactors: Mg(2+)
  Regulation: Allosterically activated by ADP and other diphosphonucleosides, and allosterically inhibited by phosphoenolpyruvate.
  Location: Cytoplasm
  Function: Catalyzes the phosphorylation of D-fructose 6-phosphate to fructose 1,6-bisphosphate by ATP, the first committing step of glycolysis.
  Evidence for the pathway: by sequence model

Sub-pathway: D-glyceraldehyde 3-phosphate from glycerone phosphate
Step 1 of 1: Triosephosphate isomerase, gene tpiA (SSPA3652), UniProt B5BJJ8, EC 5.3.1.1
  D-glyceraldehyde 3-phosphate = dihydroxyacetone phosphate [RHEA:18585]
  Location: Cytoplasm
  Function: Involved in the gluconeogenesis. Catalyzes stereospecifically the conversion of dihydroxyacetone phosphate (DHAP) to D-glyceraldehyde-3-phosphate (G3P).
  Evidence for the pathway: by sequence model

Sub-pathway: pyruvate from D-glyceraldehyde 3-phosphate
Step 2 of 5: Phosphoglycerate kinase, gene pgk (SSPA2739), UniProt B5BFN4, EC 2.7.2.3
  (2R)-3-phosphoglycerate + ATP = (2R)-3-phospho-glyceroyl phosphate + ADP [RHEA:14801]
  Location: Cytoplasm
  Evidence for the pathway: by sequence model
Step 3 of 5: 2,3-bisphosphoglycerate-dependent phosphoglycerate mutase, gene gpmA (SSPA1847), UniProt B5BC52, EC 5.4.2.11
  (2R)-2-phosphoglycerate = (2R)-3-phosphoglycerate [RHEA:15901]
  Evidence for the pathway: by sequence model
Step 3 of 5: Probable phosphoglycerate mutase GpmB, gene gpmB (SSPA4080), UniProt B5BAL1, EC 5.4.2.-
  (2R)-2-phosphoglycerate = (2R)-3-phosphoglycerate [RHEA:15901]
  Evidence for the pathway: by sequence model
Step 4 of 5: Enolase, gene eno (SSPA2616), UniProt B5BF02, EC 4.2.1.11
  (2R)-2-phosphoglycerate = phosphoenolpyruvate + H2O [RHEA:10164]
  Cofactors: Mg(2+)
  Location: Cytoplasm. Secreted. Cell surface
  Function: Catalyzes the reversible conversion of 2-phosphoglycerate (2-PG) into phosphoenolpyruvate (PEP). It is essential for the degradation of carbohydrates via glycolysis.
  Evidence for the pathway: by sequence model
